Organism: Azoarcus olearius

Member: Phosphatidylglycerol--prolipoprotein diacylglyceryl transferase, gene lgt (azo0626), UniProt A1K338, EC 2.5.1.145
  L-cysteinyl-[prolipoprotein] + a 1,2-diacyl-sn-glycero-3-phospho-(1'-sn-glycerol) = an S-1,2-diacyl-sn-glyceryl-L-cysteinyl-[prolipoprotein] + sn-glycerol 1-phosphate + H(+) [RHEA:56712]
  Location: Cell inner membrane; Multi-pass membrane protein
  Function: Catalyzes the transfer of the diacylglyceryl group from phosphatidylglycerol to the sulfhydryl group of the N-terminal cysteine of a prolipoprotein, the first step in the formation of mature lipoproteins.
  Evidence for the pathway: by sequence model

Pathway: lipoprotein biosynthesis (diacylglyceryl transfer) (protein modification) in Azoarcus olearius.
